CellML model, repository ModelEngineering/ExplorerSB: Complex bursting in pancreatic islets: a potential glycolytic mechanism

Publication: PMID 15178199

This model has been built with the differential expressions in Wierschem's 2004 paper and also the XPPAUT code from Richard Bertram. This file is known to run in PCEnv and COR, however the model works in milliseconds, and must be run for at least 600000 time units or more (to simulate 10 minutes) and could not be changed to portray minutes instead. Due to the large iterations, and large point density required to run the model, problems were found in PCEnv and COR where the model would crash or not display properly giving an memory exceded error. Current parameterization of the model replicates Figure 9 of the paper. The initial conditions for all variables were provided in the Bertram code (given as V=-66, n=0, c=0.17, ATP=2.4, ADP=0.05) however these figures still required a warmup period for the functions so they were changed by running the model to steady state then cloning to the output to better replicate the figures from the paper.
ABSTRACT: The electrical activity of insulin-secreting pancreatic islets of Langerhans is characterized by bursts of action potentials. Most often this bursting is periodic, but in some cases it is modulated by an underlying slower rhythm. We suggest that the modulatory rhythm for this complex bursting pattern is due to oscillations in glycolysis, while the bursting itself is generated by some other slow process. To demonstrate this hypothesis, we couple a minimal model of glycolytic oscillations to a minimal model for activity-dependent bursting in islets. We show that the combined model can reproduce several complex bursting patterns from mouse islets published in the literature, and we illustrate how these complex oscillations are produced through the use of a fast/slow analysis.
Complex bursting in pancreatic islets: a potential glycolytic mechanism, Wierschem, Bertram, 2004, Journal of Theoretical Biology , 228, 513-521. PubMed ID: 15178199

Component nucleotides
  values: tau_c = 1200 second, eta = 185, v = 10, k = 20, ADP = 0.085817, ATP = 2.1047
  phi = ATP * (1 + k * ADP)^2
  d(ATP)/dtime = (v - phi) / (1000 * tau_c)
  d(ADP)/dtime = (phi - eta * ADP) / (1000 * tau_c)
Component membrane
  values: C_m = 5300 femtofarad, V = -67.018 millivolt
  d(V)/dtime = (-(I_Ca + I_K + I_KCa + I_KATP)) / C_m
Component Ca_current
  values: g_Ca_ = 1200 picosiemens, V_Ca = 25 millivolt, v_m = -20 millivolt, s_m = 12 millivolt
  I_Ca = g_Ca_ * m_infinity * (V - V_Ca)
  m_infinity = 1 / (1 + exp((v_m - V) / s_m))
Component K_current
  values: g_K_ = 3000 picosiemens, V_K = -75 millivolt
  I_K = g_K_ * n * (V - V_K)
Component Ca_activated_K_current
  values: g_KCa_ = 300 picosiemens, k_D = 0.3 micromolar
  omega = 1 / (1 + k_D / c)
  I_KCa = g_KCa_ * omega * (V - V_K)
Component ATP_sensitive_K_current
  values: g_KATP_ = 350 picosiemens
  I_KATP = (V - V_K) * g_KATP_ / ATP
Component K_channel_activation
  values: tau_n = 16 millisecond, v_n = -16 millivolt, s_n = 5.6 millivolt, n = 0.00011
  n_infinity = 1 / (1 + exp((v_n - V) / s_n))
  d(n)/dtime = (n_infinity - n) / tau_n
Component cytosolic_Ca
  values: c = 0.15666 micromolar
  d(c)/dtime = J_mem
Component Ca_influx
  values: f = 0.001, alpha = 2.25e-06 micromolar per fA ms, k_c = 0.1 per millisecond
  J_mem = (-f) * (alpha * I_Ca + k_c * c)